(Kdo)2-lipid A biosynthesis (E. coli) (MetaCyc pathway; reactions matched in BKMS-react)

1. a tetradecanoyl-[acyl-carrier protein] + dodecanoyl-Kdo2-lipid IVA = dodecanoyl-(tetradecanoyl)-Kdo2-lipid IVA + an [acyl-carrier protein]
   enzyme: acyl-Kdo2-lipid IVA acyltransferase (EC 2.3.1.243) [Escherichia coli K-12 lpxM]
   note: natural substrates, generic, protein
   ids: KEGG R05075; MetaCyc MYRISTOYLACYLTRAN-RXN; BRENDA BS454219
2. a dodecanoyl-[acyl-carrier protein] + Kdo2-lipid IVA = dodecanoyl-Kdo2-lipid IVA + an [acyl-carrier protein]
   enzyme: Kdo2-lipid IVA acyltransferase (EC 2.3.1.241) [Escherichia coli K-12 lpxL]
   note: natural substrates
   ids: KEGG R05146; MetaCyc LAUROYLACYLTRAN-RXN; SABIO-RK 9226; BRENDA BS455136
Gene names in square brackets are Swiss-Prot proteins with that EC number.